Pathway: coenzyme A biosynthesis
Organism: Clostridium beijerinckii (strain ATCC 51743 / NCIMB 8052) (Clostridium acetobutylicum)

Class: Cofactor biosynthesis

Sub-pathway: CoA from (R)-pantothenate
Step 1 of 5: Type III pantothenate kinase, gene coaX (Cbei_0102), UniProt A6LPL2, EC 2.7.1.33
  (R)-pantothenate + ATP = (R)-4'-phosphopantothenate + ADP + H(+) [RHEA:16373]
  Cofactors: NH4(+), K(+)
  Location: Cytoplasm
  Evidence for the pathway: by sequence model
Step 4 of 5: Phosphopantetheine adenylyltransferase, gene coaD (Cbei_1160), UniProt A6LSL2, EC 2.7.7.3
  (R)-4'-phosphopantetheine + ATP + H(+) = 3'-dephospho-CoA + diphosphate [RHEA:19801]
  Cofactors: Mg(2+)
  Location: Cytoplasm
  Evidence for the pathway: by sequence model
